YTHDC1
Type: protein
Organism: Homo sapiens
Identifier: Q96MU7
Protein name: YTH domain-containing protein 1

Curated causal relations that act on it:
- ABL1 (Tyrosine-protein kinase ABL1) down-regulates YTHDC1 by phosphorylation.
  Evidence (PMID 15175272; Homo sapiens): We show that yt521-b is tyrosine phosphorylated by c-abl in the nucleus.We propose that tyrosine phosphorylation causes sequestration of YT521-B in an insoluble nuclear form, which abolishes the ability of YT521-B to change alternative splice sites.